3-amino-1-methyl-5H-pyrido(4,3-b)indole
organism not stated, Comparative Toxicogenomics Database, MeSH C019133

3-amino-1-methyl-5H-pyrido(4,3-b)indole results in decreased activity of protein:
- MAOA, TPH1 (PMID 7931246)
- TOP1, TOP2 (PMID 8600349)
